IL22RA1: pathway-derived functional interactions
Reactome functional interaction network. Organism: Homo sapiens.

- IL22RA1 is functionally linked, without direction, to [same complex, shared input] IL10RB, IL20, IL24, JAK1, PTPN11, STAT3, TYK2.
- IL22RA1 is functionally linked, without direction, to [same complex] IL20RB.
- IL22RA1 is inhibited by (-) [inhibition, same complex, shared input] IL22.
- IL22RA1 is inhibited by (-) [inhibition] IL22RA2.